Regulon: Caur_1779 regulon
Organism: Chloroflexus sp. Y-400-fl
Source: RegPrecise 3
Regulator type: Transcription factor
Size: 3 genes in 2 operons
Method: comparative genomics reconstruction; positions are relative to the first gene's start codon
Biological process: Energy metabolism
Regulator family: LysR
Regulator locus tag: Chy400_1926
Regulog: Caur_1779 - Chloroflexia

Regulated operons:
Operon nuoL-PF10070
  Site: CGTTCTTCTTAGTAGAACG at -106 (score 6)
  nuoL (Chy400_1925): NADH-quinone oxidoreductase
  PF10070 (Chy400_1924): Hypothetical transmembrane protein coupled to NADH-ubiquinone oxidoreductase
Operon Caur_1779
  Site: CGTTCTACTAAGAAGAACG at -317 (score 6)
  Caur_1779 (Chy400_1926): Putative transcriptional regulator of NADH dehydrogenase, LysR family
